Organism: Saccharomyces cerevisiae S288C
Source: YHTP2008, clusters from affinity purification and mass spectrometry

Subunits:
1. SPC2
2. YDR306C

Related known complex: signal peptidase complex

Complex: High-throughput cluster 329